ALK2 signaling events
Signed pathway graph from NCI-PID. Organism: Homo sapiens.

- BMP7/BMPR2/ALK2 (dimer) is a complex of BMPR2 (homodimer), BMP7 (dimer), FKBP12/ALK2 (dimer)
- BMP7/BMPR2/ALK2 (dimer) activates or gives rise to (+) SMAD1-5-8-active
- MIS/MISR2/ALK2 (dimer) is a complex of MISR2 (dimer), MIS (dimer), FKBP12/ALK2 (dimer)
- MIS/MISR2/ALK2 (dimer) activates or gives rise to (+) SMAD1-5-8-active
- FKBP1A is released or formed from MISR2 (dimer), MIS (dimer), BMPR2 (homodimer), BMP7 (dimer), FKBP12/ALK2 (dimer)
- SMAD1-5-8 activates or gives rise to (+) SMAD1-5-8-active
- SMAD4/SMAD1-5-8 (dimer) is a complex of SMAD4, SMAD1-5-8-active
- SMAD4/SMAD1-5-8 (dimer) activates or gives rise to (+) SMAD4/SMAD1-5-8 (dimer)
- SMAD4/SMAD1-5-8 (dimer) activates transcription of (+) TLX2

Genes (5): BMP7, BMPR2, FKBP1A, SMAD4, TLX2